Regulog: ydaO-yuaA - Clostridiaceae
Species: Clostridiaceae
Database: RegPrecise 3
Biological process: Cell wall metabolism; Osmotic stress response
Regulator family: RF00379
Regulator type: RNA regulatory element
Genomes: Clostridium beijerincki NCIMB 8052 (3 genes); Clostridium tetani E88 (2 genes); Clostridium acetobutylicum ATCC 824 (2 genes); Clostridium sp. OhILAs (1 genes); Clostridium phytofermentans ISDg (1 genes); Clostridium novyi NT (1 genes); Clostridium cellulolyticum H10 (4 genes); Clostridium bolteae ATCC BAA-613 (1 genes); Clostridium botulinum A str. ATCC 3502 (2 genes); Clostridium kluyveri DSM 555 (2 genes)

Regulated gene orthologs, most conserved first:
- COG3773 (Cell wall hydrolyses involved in spore germination): 4 of 10 genomes (CTC02551, CAC3081, CBO3432, CKL_0312)
- lysM/COG3773 (Peptidoglycan-binding lysin domain / Cell wall hydrolyses involved in spore germination): 4 of 10 genomes (CAC1232, NT01CX_1494, CBO1324, CKL_0667)
- dapB (Dihydrodipicolinate reductase (EC 1.3.1.26)): 2 of 10 genomes (Cbei_2934, Ccel_0519)
- COG1246 (N-acetylglutamate synthase and related acetyltransferases): 1 of 10 genomes (Cbei_1453)
- COG0791 (Cell wall-associated hydrolases (invasion-associated proteins)): 1 of 10 genomes (CTC02078)
- nhaP (NhaP-type Na+/H+ and K+/H+ antiporters): 1 of 10 genomes (null)
- SH3/COG0791 (SH3 domain / Cell wall-associated hydrolase, COG0791): 1 of 10 genomes (Ccel_1956)
- COG0591 (Na+/proline symporter): 1 of 10 genomes (CLOBOL_01252)
